Curated chemical-gene interactions, Comparative Toxicogenomics Database
Organism: Homo sapiens

The compound results in increased expression of mRNA:
- BAX, BCL2, CASP3, CCND1, CCNE1, CDK2, PCNA, TP53 (PMID 36796616)

The compound results in decreased activity of protein:
- CAT (PMID 36796616)

The compound results in increased activity of protein:
- SOD1 (PMID 36796616)

Effects on cell and tissue processes:
- the compound results in decreased cell redox homeostasis, in Human Umbilical Vein Endothelial Cells (PMID 36796616)
- the compound results in increased negative regulation of cell cycle phase transition, in Human Umbilical Vein Endothelial Cells (PMID 36796616)
- the compound results in increased negative regulation of cell migration, in Human Umbilical Vein Endothelial Cells (PMID 36796616)
- the compound results in increased positive regulation of apoptotic process, in Human Umbilical Vein Endothelial Cells (PMID 36796616)
- the compound results in increased positive regulation of mitochondrial depolarization, in Human Umbilical Vein Endothelial Cells (PMID 36796616)
- the compound results in increased positive regulation of reactive oxygen species biosynthetic process, in Human Umbilical Vein Endothelial Cells (PMID 36796616)

Compound: 2-(2-((3-(4-chlorophenyl)-1-methyl-1H-pyrazol-5-yloxy)methyl)phenyl)-3-methoxyacrylate (MeSH C000590225)
